CellML model, repository biosimulations/biosimulations-physiome: Nucleocytoplasmic oscillations of the yeast transcription factor Msn2: evidence for periodic PKA activation

This is an import for the model "garmendiatorres_2007_1.1model.cellml". It is used to define a reoccuring structure within the model and may be used for multiple equations in the model. This file is known to run only in OpenCell in conjunction with the base file.

Component interface
  y = A * (one - B)